xanthoxin dehydrogenase
EC 1.1.1.288
Class: Oxidoreductases > Acting on the CH-OH group of donors > With NAD+ or NADP+ as acceptor
Systematic name: xanthoxin:NAD+ oxidoreductase
Also called: xanthoxin oxidase; ABA2

## Reaction
- xanthoxin + NAD+ = abscisic aldehyde + NADH + H+

## Reactions in KEGG
- Xanthoxin + NAD+ <=> Abscisic aldehyde + NADH + H+ (R06954)

## Substrates
- xanthoxin; NAD+

## Products
- abscisic aldehyde; NADH; H+

## Pathways
- Carotenoid biosynthesis (map00906)
- Metabolic pathways (map01100)
- Biosynthesis of secondary metabolites (map01110)

## Comment
- Requires a molybdenum cofactor for activity. NADP+ cannot replace NAD+ and short-chain alcohols such as ethanol, isopropanol, butanol and cyclohexanol cannot replace xanthoxin as substrate [3]. Involved in the abscisic-acid biosynthesis pathway in plants, along with EC 1.2.3.14 (abscisic-aldehyde oxidase), EC 1.13.11.51 (9-cis-epoxycarotenoid dioxygenase) and EC 1.14.14.137 [(+)-abscisic acid 8'-hydroxylase]. Abscisic acid is a sesquiterpenoid plant hormone that is involved in the control of a wide range of essential physiological processes, including seed development, germination and responses to stress [3].

## Orthologs
- xanthoxin dehydrogenase (ABA2, K09841): Arabidopsis ABA2

## History
- EC 1.1.1.288 created 2005

## References
- Sindhu RK and Walton DC. Xanthoxin Metabolism in Cell-free Preparations from Wild Type and Wilty Mutants of Tomato. Plant Physiol 88:178-182 (1988) PMID:16666262
- Schwartz SH et al. Biochemical characterization of the aba2 and aba3 mutants in Arabidopsis thaliana. Plant Physiol 114:161-6 (1997) PMID:9159947
- Gonzalez-Guzman M et al. The short-chain alcohol dehydrogenase ABA2 catalyzes the conversion of xanthoxin to abscisic aldehyde. Plant Cell 14:1833-46 (2002) PMID:12172025
